Organism: Homo sapiens
Source: UniProt family, family

Members (3):
- COMT, COMTD1, TOMT

Category: Class I-like SAM-binding methyltransferase superfamily, Cation-dependent O-methyltransferase